MNXR116916: reaction in the MetaNetX namespace

Reaction: 1-aci-nitro-2-(phenyl)ethane + an oxidized flavin + H2O = (E)-phenylacetaldehyde oxime + a reduced flavin + O2
Not balanced or not checked.
Compounds:
- 1-aci-nitro-2-(phenyl)ethane (MNXM1106695; chebi:136829), C8H9NO2, charge 0, SMILES [O-][N+](O)=CCC1=CC=CC=C1
- an oxidized flavin (MNXM729100; chebi:60531), C12H8N4O2*, charge -1, SMILES [*]N1C2=CC(C)=C(C)C=C2N=C2C(=O)[N-]C(=O)N=C21
- H2O (WATER; mnx:WATER), H2O, charge 0, SMILES [H]O[H]
- (E)-phenylacetaldehyde oxime (MNXM1108058; chebi:47793), C8H9NO, charge 0, SMILES O/N=C/CC1=CC=CC=C1
- a reduced flavin (MNXM728238; chebi:62787), C12H11N4O2*, charge 0, SMILES [*]N1C2=CC(C)=C(C)C=C2NC2=C1NC(=O)NC2=O
- O2 (MNXM735438; chebi:15379), O2, charge 0, SMILES O=O

The same reaction in each source database:
- MetaCyc RXN-11412: (E)-phenylacetaldehyde oxime + dioxygen + a reduced [NADPH-hemoprotein reductase] => 1-aci-nitro-2-phenylethane + an oxidized [NADPH-hemoprotein reductase] + H2O
